Relations of Homo sapiens N-Methylnicotinium in HumanCyc, through Pathway Commons
Pathway Commons derived these pairs by rule from the database's reactions. Any PMIDs belong to those reactions, and may not test the pair.

N-Methylnicotinium is produced from (R)-nicotinium(1+) [PMID 2897456]; S-adenosyl-L-methionine zwitterion [PMID 2897456].